MNXR206042: reaction in the MetaNetX namespace

Reaction: (alpha-D-Mannosyl)4-beta-D-mannosyl-diacetylchitobiosyldiphosphodolichol, human liver homolog [side 1] = (alpha-D-Mannosyl)4-beta-D-mannosyl-diacetylchitobiosyldiphosphodolichol, human liver homolog [side 2]
Mass and charge balanced. Transport between compartments.

The same reaction in each source database:
- VMH M4MPDOL_Lter: (alpha-D-Mannosyl)4-beta-D-mannosyl-diacetylchitobiosyldiphosphodolichol, human liver homolog [cytosol] => (alpha-D-Mannosyl)4-beta-D-mannosyl-diacetylchitobiosyldiphosphodolichol, human liver homolog [endoplasmic reticulum]
